pyruvate fermentation to ethanol I

Organisms with evidence: Chlamydomonas reinhardtii
Source: PlantCyc 17.0

Identifier: PWY-5480
Pathway class: Pyruvate Fermentation to Ethanol
Part of: superpathway of fermentation (Chlamydomonas reinhardtii)
Linked pathways: pyruvate -> glycolysis I (from glucose 6-phosphate)
References: PMID 22353371, 4879554

Summary:
Summary from MetaCyc: During aerobic respiration in most organisms, most of the pyruvate that is formed by glycolysis is directed into the TCA cycle I (prokaryotic) after its conversion to acetyl-CoA by a large protein complex, the pyruvate decarboxylation to acetyl CoA. Under anaerobic conditions, pyruvate is still formed by glycolysis, but since oxidative phosphorylation is not available, pyruvate is fermented to several end products by different fermentation routes. In Escherichia coli K12, minutes after a shift to anaerobic conditions the enzyme pyruvate formate-lyase / 2-ketobutyrate formate-lyase is expressed and is active. This enzyme converts pyruvate intro acetyl-CoA by a different mechanism from the pyruvate dehydrogenase complex. It uses a two step mechanism, first cleaving the C-C bond in the pyruvate molecule, generating formate and an acetylated-enzyme intermediate, and then reacts with coenzyme A, resulting in the formation of acetyl CoA [PMID 4879554]. acetyl-CoA can be fermented in several routes, leading to the formation of different end products (see mixed acid fermentation). One branch, mediated by the enzyme aldehyde-alcohol dehydrogenase, leads to the formation of ethanol. This enzyme catalyzes both an acetaldehyde dehydrogenase reaction, which converts acetyl-coA to acetaldehyde, and an alcohol dehydrogenase reaction, which converts the acetaldehyde to ethanol. A similar pathway has been described in the anaerobic fungus Neocallimastix sp. LM-2 [PMID 8257282, 15352329].

Reactions in order:
1. coenzyme A + pyruvate <=> acetyl-CoA + formate (EC 2.3.1.54; PYRUVFORMLY-RXN)
   enzyme: pyruvate formate-lyase [Chlamydomonas reinhardtii], encoded by Cre01.g044800; located in chloroplast, mitochondrion; evidence: PMID 17932292, 16452484. Note: Pyruvate-formate lyase; may contain organelle targeting peptide; corresponds to GI:585666 (a C-terminal fragment), induced under phosphate deprivation; also known as formate acetyltransferase ProMEX peptides
2. acetyl-CoA + NADH + H+ <=> acetaldehyde + coenzyme A + NAD+ (EC 1.2.1.10; ACETALD-DEHYDROG-RXN)
   enzyme: acetaldehyde dehydrogenase [Chlamydomonas reinhardtii], encoded by ADH1 (Cre20.g758200.t1.1); located in chloroplast; evidence: PMID 17932292, 14756315. Note: ADH1 encodes a dual function alcohol dehydrogenase / acetaldehyde dehydrogenase. It appears to be active under anoxic conditions and participates in two different anaerobic ethanol production pathways in Chlamydomonas.
3. acetaldehyde + NADH + H+ <=> ethanol + NAD+ (EC 1.1.1.1; ALCOHOL-DEHYDROG-RXN)
   enzyme: alcohol dehydrogenase [Arabidopsis thaliana], encoded by ADH (AT1G77120); evidence: PMID 2277648
   enzyme: alcohol dehydrogenase [Pisum sativum], encoded by adh; evidence: PMID 3309331. Note: A cDNA clone was isolated from anaerobically treated pisum sativum cv greenfest cells. The cDNA encoded a gene that was homologous with maize adh1 and adh2. A fusion product of a short stretch of the promoter with a reporter gene was introduced by electroporation into nicotiana plumbaginifolia. Incubation of the transfected protoplasts under anaerobic conditions resulted in increase of transient expression of the gene.
   enzyme: alcohol dehydrogenase [Zea mays], encoded by ADH1; evidence: PMID 16593188, 6328449. Note: A cDNA clone was isolated from anaerobically treated roots of maize seedlings. The cDNA encoded one of two alcohol dehydrogenase (ADH1) from the maize genome sequence. Maize ADH1 amino acid sequence is 50% homologous to that of horse liver ADH but is only 20% homologous to yeast ADH.
   enzyme: alcohol dehydrogenase [Nicotiana tabacum], encoded by ADH2; evidence: PMID 15821883. Note: The Nicotiana tabacum ADH2 gene encodes a protein with dual activities: an UDP-glucose dehydrogenase and an alcohol dehydrogenase activity. The enzyme was both purified from 3 day-old xylogenic cultured tobacco cells and as a recombinant protein expressed in E.coli. The enzyme was shown to require NAD+ both in the presence of UDP-glucose and ethanol. The enzyme has a pI of 6.2.
   enzyme: alcohol dehydrogenase [Solanum tuberosum], encoded by ADH1; evidence: PMID 2102855. Note: A cDNA clone was isolated from solanum tuber tissues that were treated with stress such as arachidonic acid or anaerobiosis. The cDNA encoded a sequence which shared identity with alcohol dehydrogenase and the gene was named ADH1. When recombinantly expressed in E.coli and functionally characterized, its actvity as an adh was confirmed. The transcripts accumulated in stressed tissues like the stem and leaves.
   enzyme: alcohol dehydrogenase [Chlamydomonas reinhardtii], encoded by ADH1 (Cre20.g758200.t1.1); located in chloroplast; evidence: PMID 17932292, 14756315. Note: ADH1 encodes a dual function alcohol dehydrogenase / acetaldehyde dehydrogenase. It appears to be active under anoxic conditions and participates in two different anaerobic ethanol production pathways in Chlamydomonas.
   enzyme: alcohol dehydrogenase [Glycine max], gene not recorded; inhibited by pyrazole. Note: The dimeric alcohol dehydrogenase (ADH) is involved in the conversion of aldehyde to ethanol. It is involved in the second step on conversion of pyruvate to ethanol, a conversion that provides NAD+ to maintain glycolysis under anaerobic conditions. In plants such as maize, tomato and barley, ADH synthesis is induced by anoxia during flooding. Soybean ADH was purified to homogeneity from soya embryos. A variety of substrates were tested: both n- and iso- C2 to C8 aliphatic alcohols were viable substrates (although the enzyme activity diminished with increased chain length after C5), small unsaturated alcohols such as allyl alcohol were also good substrates. The enzyme was not active with aromatic alcohols and methanol. The 2D gel analysis showed that the homogenous preparation of the enzyme in fact contained four isoforms of the 37kDa ADH monomers with distinct isoelectric points. This result corroborates the observed unusual biphasic kinetics of the ADH preparation for NAD+ (Kms of 9 and 71 μM).

Genes (5): Cre01.g044800, ADH1, ADH, adh, ADH2
